Regulon: T-box(Val) regulon
Species: Anoxybacillus flavithermus WK1
Database: RegPrecise 3
Biological process: Amino acid metabolism
Effector: Val-tRNA
Regulator family: RF00230
Regulog: T-box(Val) - Bacillales
Regulator type: RNA regulatory element
Size: 1 genes in 1 operons
Method: comparative genomics reconstruction; positions are relative to the first gene's start codon

Regulated operons:
Operon valS
  Element: AAAAAGCGAAGATAG... at -258 (score 129.2)
  valS (Aflv_0614): Valyl-tRNA synthetase (EC 6.1.1.9)
